Phosphatidylethanolamine Biosynthesis PE(13D5/11D3) (SMP0030340, PW031222)

Organism: Homo sapiens
Category: Metabolite Pathway / Metabolic

Summary
Phosphatidylethanolamines (PE) are a class of phospholipids that incorporate a phosphoric acid headgroup into a diacylglycerol backbone. They are the second most abundant phospholipid in eukaryotic cell membranes, and contrary to phosphatidylcholine, it is concentrated with phosphatidylserine in the cell membrane's inner leaflet. In Homo sapiens, there exist two phosphatidylethanolamine biosynthesis pathways. In the visualization, all enzymes that are dark green in colour are membrane-localized. The first pathway synthesizes phosphatidylethanolamine from ethanolamine via the Kennedy pathway. First, the cytosol-localized enzyme choline/ethanolamine kinase catalyzes the conversion of choline into phosphocholine. Second, choline-phosphate cytidylyltransferase, localized to the endoplasmic reticulum membrane, catalyzes the conversion of phosphocholine to CDP-choline. Last, choline/ethanolaminephosphotransferase catalyzes phosphatidylcholine biosynthesis from CDP-choline. It requires either magnesium or manganese ions as cofactors. Phosphatidylethanolamine is also synthesized from phosphatidylserine at the mitochondrial inner membrane by phosphatidylserine decarboxylase. Phosphatidylserine, itself, is synthesized using a base-exchange reaction with phosphatidylcholine. This reaction is catalyzed by phosphatidylserine synthase which is located in the endoplasmic reticulum membrane.

Steps
1. Ethanolamine + Adenosine triphosphate => Adenosine diphosphate + Hydrogen Ion + O-Phosphoethanolamine; enzyme: Choline kinase alpha (CHKA); EC 2.7.1.82
2. Cytidine triphosphate + O-Phosphoethanolamine => CDP-Ethanolamine + Pyrophosphate; enzyme: Ethanolamine-phosphate cytidylyltransferase (PCYT2); EC 2.7.7.14
3. CDP-Ethanolamine + DG(13D5/11D3/0:0) => Cytidine monophosphate + PE(13D5/11D3); enzyme: Choline/ethanolaminephosphotransferase 1 (CEPT1)
4. PC(13D5/11D3) + L-Serine => PS(13D5/11D3) + Choline; enzyme: Phosphatidylserine synthase 1 (PTDSS1); EC 2.7.8.-
5. PS(13D5/11D3) => Carbon dioxide + PE(13D5/11D3); enzyme: Phosphatidylserine decarboxylase proenzyme (PISD)

Linked pathways
Phosphatidylcholine Biosynthesis via PC(13D5/11D3)

Proteins
Phosphatidylserine synthase 1 (PTDSS1, P48651); Phosphatidylserine decarboxylase proenzyme (PISD, Q9UG56); Ethanolamine-phosphate cytidylyltransferase (PCYT2, Q99447); Choline/ethanolaminephosphotransferase 1 (CEPT1, Q9Y6K0); Choline kinase alpha (CHKA, P35790)

Metabolites
Adenosine diphosphate; Adenosine triphosphate; CDP-Ethanolamine; Carbon dioxide; Choline; Cytidine monophosphate; Cytidine triphosphate; DG(13D5/11D3/0:0); Ethanolamine; Hydrogen Ion; L-Serine; O-Phosphoethanolamine; PC(13D5/11D3); PE(13D5/11D3); PS(13D5/11D3); Pyrophosphate

References
PMID 22791820, PMID 10893425, PMID 19915674, PMID 1618328, PMID 16554811, PMID 15489334, PMID 9083101, PMID 14702039